Organism: Homo sapiens
Source: UniProt tissue, tissue

Members (2):
1. IL18, PLAAT3

Category: Normal ovarian epithelial cells